SLC22A4 (Homo sapiens): relations recorded in Recon X
Pathway Commons derived these pairs by rule from the database's reactions. Any PMIDs belong to those reactions, and may not test the pair.

SLC22A4 catalyses a step that follows the step catalysed by BBOX1 [PMID 9753662, 12883891]; CPT1A [PMID 44, 3955080, 7551818, 7977144, 8214594, 8491807 and 29 more]; CPT1B [PMID 44, 3955080, 7551818, 7977144, 8214594, 8491807 and 29 more]; CPT1C [PMID 44, 3955080, 7551818, 7977144, 8214594, 8491807 and 29 more]; CPT2 [PMID 44, 3955080, 7551818, 7977144, 8214594, 8491807 and 29 more]; IDH1 [PMID 1735445, 1988962, 2355017, 6361812, 7892212, 12883891]; IDH2 [PMID 1735445, 1988962, 2355017, 6361812, 7892212, 12883891]; SLC22A5 [PMID 12883891]; SLC25A20 [PMID 12883891, 14598172].
SLC22A4 catalyses a step that precedes the step catalysed by SLC22A5 [PMID 12883891].
SLC22A4 controls transport of the chemical (R)-carnitine [PMID 12883891].